MNXR122616: reaction in the MetaNetX namespace

Reaction: 4'-hydroxy-rot-2'-enonate + Acceptor = a reduced two electron carrier + Amorphigenin
Not balanced or not checked.
Compounds:
- 4'-hydroxy-rot-2'-enonate (MNXM10137; metacycM:CPD-9535), C23H23O7, charge -1, SMILES COC1=CC2=C(C=C1OC)[C@@H]1C(=O)C3=CC=C([O-])C(C/C=C(\C)CO)=C3O[C@@H]1CO2
- Acceptor (MNXM8975; keggC:C00028)
- a reduced two electron carrier (MNXM36; metacycM:Donor-H2), H4*, charge 0, SMILES [H][*]([H])([H])[H]
- Amorphigenin (MNXM740683; chebi:183897), C23H22O7, charge 0, SMILES C=C(CO)[C@H]1CC2=C3O[C@@H]4COC5=C(C=C(OC)C(OC)=C5)[C@@H]4C(=O)C3=CC=C2O1

The same reaction in each source database:
- MetaCyc RXN-9063: 4'-hydroxy-rot-2'-enonate + an oxidized electron carrier + H+ => amorphigenin + a reduced two electron carrier
- ModelSEED rxn43850: H+ + Acceptor + 4'-hydroxy-rot-2'-enonate = 3'-hydroxyrotenone + Donor-H2
